Organism: Mus musculus
Source: CORUM
Purification: coimmunoprecipitation
Reference: PMID 14966113

Subunits (2):
- Arhgap22 (Rho GTPase activating protein 22): Rho GTPase-activating protein 22
- Vezf1 (vascular endothelial zinc finger 1): Protein Vezf1

Complex: Vezf1-p68RacGap complex
Functions: regulation of RNA biosynthetic process; regulation of transcription, DNA-templated; intracellular signal transduction; blood vessel development; vasculature development; cytoplasm; nucleus
